# CHD3
Type: protein
Organism: Homo sapiens
Identifier: Q12873
Protein name: ATP-dependent chromatin remodeler CHD3

Targets:
- CHD3 is a component of MBD2/NuRD complex (complex). PMID 27098840
- CHD3 is a component of MBD3/NuRD complex (complex). PMID 27098840